Pathway figure: Multiple myeloma (MM) cell metabolism compared to normal plasma cells
Paper: Metabolic Effects of Recurrent Genetic Aberrations in Multiple Myeloma. Timon A. Bloedjes, et al. Cancers (Basel). 2021 Feb;13(3):396. PMC7865460, F1
Possible Homo sapiens genes, matched automatically to the figure's text: LDHA, LDHB, CD38
Possible Mus musculus genes, matched automatically to the figure's text: Ldha, Ldhb, Cd38

Caption: Schematic representation of multiple myeloma (MM) cell metabolism compared to normal plasma cells. Flow of metabolites is shown by colored arrows. Glycolysis, OXPHOS, serine synthesis pathway (SSP), glutaminolysis, fatty acid synthesis and fatty acid oxidation (β-oxidation) are all upregulated in MM cells compared to normal plasma cells, as indicated by red arrows. Lactate dehydrogenase A (LDHA) and B (LDHB) are upregulated in MM cells. It is unclear whether the pentose phosphate pathway (PPP) and the hexosamine biosynthesis pathway (HBP) are up/downregulated in MM cells compared to normal plasma cells, as designated by question marks. MM cells express vascular endothelial growth factor (VEGF) that increases bone marrow oxygenation by inducing angiogenesis. Increased bone marrow oxygenation may stimulate oxidative phosphorylation (OXPHOS) in MM cells. CD38-dependent nanotubes transport mitochondria from stromal cells to MM cells, mitochondrial fusion further sustains OXPHOS.
